ZNF829 (Homo sapiens): relations recorded in Comparative Toxicogenomics Database

ZNF829 is affected by N(alpha)-methyl-L-tryptophan [PMID 31054353]; aflatoxin B1 [PMID 27153756]; benzo[a]pyrene [PMID 27901495]; cisplatin [PMID 27594783]; ozone [PMID 35430440]; silicon dioxide [PMID 25895662]; valproic acid [PMID 28001369]; vorinostat [PMID 27188386].